Organism: Homo sapiens
EC: 3.3.2.10, 3.1.3.76
Location: Cytoplasm; Peroxisome
General function: Involved in catalytic activity
Specific function: Bifunctional enzyme. The C-terminal domain has epoxide hydrolase activity and acts on epoxides (alkene oxides, oxiranes) and arene oxides. Plays a role in xenobiotic metabolism by degrading potentially toxic epoxides. Also determines steady-state levels of physiological mediators. The N-terminal domain has lipid phosphatase activity, with the highest activity towards threo-9,10-phosphonooxy-hydroxy-octadecanoic acid, followed by erythro-9,10-phosphonooxy-hydroxy-octadecanoic acid, 12-phosphonooxy-octadec-9Z-enoic acid, 12-phosphonooxy-octadec-9E-enoic acid, and p-nitrophenyl phospate.
Domains: Abhydrolase_1 (PF00561), Hydrolase (PF00702)

Reactions
An epoxide + Water = a glycol (experimental data)
Oxirane+ Water = Ethylene glycol Oxirane (experimental data; R05842)
14,15-Epoxy-5,8,11-eicosatrienoic acid + Water = 14,15-DiHETrE (experimental data; R07108)
11,12-Epoxyeicosatrienoic acid + Water = 11,12-DiHETrE (experimental data; R07109)
8,9-Epoxyeicosatrienoic acid + Water = 8,9-DiHETrE (experimental data; R07110)
5,6-Epoxy-8,11,14-eicosatrienoic acid + Water = 5,6-DHET (experimental data; R07111)

Pathways
Acetaminophen  Action Pathway (SMP00710); Acetylsalicylic Acid Action Pathway (SMP00083); Antipyrine Action Pathway (SMP00692); Antrafenine Action Pathway (SMP00693); Arachidonic acid metabolism (map00590); Arachidonic Acid Metabolism (SMP00075); Bromfenac Action Pathway (SMP00102); Carprofen Action Pathway (SMP00694); Celecoxib Action Pathway (SMP00096); Diclofenac Action Pathway (SMP00093); Diflunisal Action Pathway (SMP00289); Etodolac Action Pathway (SMP00084); Etoricoxib Action Pathway (SMP00695); Fenoprofen Action Pathway (SMP00696); Flurbiprofen Action Pathway (SMP00697); Ibuprofen Action Pathway (SMP00086); Indomethacin Action Pathway (SMP00104); Ketoprofen Action Pathway (SMP00085); Ketorolac Action Pathway (SMP00098); Leukotriene C4 Synthesis Deficiency (SMP00353); Lornoxicam Action Pathway (SMP00700); Lumiracoxib Action Pathway (SMP00699); Magnesium salicylate Action Pathway (SMP00698); Mefenamic Acid Action Pathway (SMP00109); Meloxicam Action Pathway (SMP00106); Nabumetone Action Pathway (SMP00114); Naproxen Action Pathway (SMP00120); Nepafenac Action Pathway (SMP00702); Oxaprozin Action Pathway (SMP00113); Peroxisome (map04146); Phenylbutazone Action Pathway (SMP00701); Piroxicam Action Pathway (SMP00077); Rofecoxib Action Pathway (SMP00087); Salicylate-sodium Action Pathway (SMP00708); Salicylic Acid Action Pathway (SMP00709); Salsalate Action Pathway (SMP00707); Sulindac Action Pathway (SMP00094); Suprofen Action Pathway (SMP00101); Tenoxicam Action Pathway (SMP00706); Tiaprofenic Acid Action Pathway (SMP00705); Tolmetin Action Pathway (SMP00704); Trisalicylate-choline Action Pathway (SMP00703); Valdecoxib Action Pathway (SMP00116)

Associated metabolites
Magnesium; 14,15-Epoxy-5,8,11-eicosatrienoic acid; 11,12-Epoxyeicosatrienoic acid; 8,9-Epoxyeicosatrienoic acid; 5,6-Epoxy-8,11,14-eicosatrienoic acid; 14,15-DiHETrE; 11,12-DiHETrE; 8,9-DiHETrE; 5,6-DHET; Water; (9S,10S)-10-hydroxy-9-(phosphonooxy)octadecanoate; (9S,10S)-9,10-dihydroxyoctadecanoate; Phosphate

Gene Ontology
Biological process: positive regulation of gene expression; regulation of cholesterol metabolic process; xenobiotic metabolic process; cholesterol homeostasis; regulation of blood pressure; inflammatory response; drug metabolic process; reactive oxygen species metabolic process; response to toxin; cellular calcium ion homeostasis; positive regulation of vasodilation; phospholipid dephosphorylation; stilbene catabolic process
Cellular component: cytosol; peroxisome; nucleolus; focal adhesion; Golgi apparatus
Function: catalytic activity; hydrolase activity
Molecular function: 4-nitrophenylphosphatase activity; lipid phosphatase activity; 10-hydroxy-9-(phosphonooxy)octadecanoate phosphatase activity; epoxide hydrolase activity; toxin binding; magnesium ion binding; protein homodimerization activity
Process: metabolic process

References
PMID 15489334, PMID 19608861, PMID 8342951, PMID 8619856, PMID 10862610, PMID 12574508, PMID 15096040

Protein: Bifunctional epoxide hydrolase 2 (gene EPHX2, UniProt P34913, HMDBP01790, locus 8p21); also called CEH, Cytosolic epoxide hydrolase, Epoxide hydratase, SEH, Soluble epoxide hydrolase